MNXR206018: reaction in the MetaNetX namespace

Reaction: lovastatin-hydroxyacid form = lovastatin + H2O
Not balanced or not checked.
Compounds:
- lovastatin-hydroxyacid form (MNXM1372799; vmhM:lvstacid), C24H38O6, charge -1, SMILES CCC(C)C(=O)OC1CC(C)C=C2C=CC(C)C(CCC(O)CC(O)C[C]([O-])O)C21
- lovastatin (MNXM60387; chebi:40303), C24H36O5, charge 0, SMILES CC[C@H](C)C(=O)O[C@H]1C[C@@H](C)C=C2C=C[C@H](C)[C@H](CC[C@@H]3C[C@@H](O)CC(=O)O3)[C@H]21
- H2O (WATER; mnx:WATER), H2O, charge 0, SMILES [H]O[H]

The same reaction in each source database:
- VMH LVSTACIDhep: Water + lovastatin lactone form => h + lovastatin-hydroxyacid form
